Pathway figure: One repressor to rule them all: ANCO1 links YAP and AIB1
Paper: One repressor to rule them all: ANCO1 links YAP and AIB1. Can Zhang, et al. EMBO Rep. 2020 Jan 7;21(1):e49647. PMC6944913, Figure 1
Candidate Homo sapiens genes, from OCR of the figure and alias matching: YY1AP1, NCOA3

Caption: (A) The nuclear receptor co‐activator AIB1 and the Hippo pathway co‐activator YAP converge upon TEAD‐binding sites for transcription activation and repression. A subset of AIB1/YAP co‐repressed genes at the 1q21.3 locus is regulated by AIB1 recruitment of the tumor suppressor ANCO1. (B) YAP‐TEAD complexes are recruited to a subset of estrogen response elements (EREs) via an interaction with the ER and are required for estrogen‐induced transcription and breast cancer progression. The right panel (bounded by a dotted line) provides a hypothetical model of AIB1‐ER and YAP‐TEAD interactions within an enhancer with adjacent ERE and Hippo response elements (HRE).
